Chitosan
Rattus norvegicus, Comparative Toxicogenomics Database, MeSH D048271

Chitosan analog results in increased expression of mRNA:
- Gpx1, Sod1 (PMID 27923682)

Chitosan analog affects the localization of protein:
- Nfe2l2 (PMID 30928397)

Interactions in context:
- [Chitosan co-treated with Fish Oils] inhibits the reaction [Dietary Fats results in decreased expression of ABCA1 mRNA] (PMID 28987369)
- Chitosan inhibits the reaction [Dietary Fats results in decreased expression of ABCA1 mRNA] (PMID 28987369)
- [Cromolyn Sodium co-treated with Chitosan] inhibits the reaction [Dimethylhydrazines results in increased expression of AKT1 protein] (PMID 28732690)
- [Curcumin co-treated with Chitosan analog] inhibits the reaction [Arsenic results in decreased activity of ALAD protein] (PMID 22704994)
- [Chitosan co-treated with Fish Oils] inhibits the reaction [Dietary Fats results in decreased expression of AOX1 mRNA] (PMID 28987369)
- Chitosan inhibits the reaction [Dietary Fats results in decreased expression of AOX1 mRNA] (PMID 28987369)
- Chitosan analog inhibits the reaction [Doxorubicin results in increased expression of BAX protein] (PMID 30928397)
- [Rutin co-treated with Chitosan] inhibits the reaction [Cyclophosphamide results in increased expression of BAX mRNA] (PMID 38211767)
- Chitosan analog inhibits the reaction [Doxorubicin results in decreased expression of BCL2 protein] (PMID 30928397)
- [Cromolyn Sodium co-treated with Chitosan] inhibits the reaction [Dimethylhydrazines results in increased expression of BCL2 protein] (PMID 28732690)
- [Rutin co-treated with Chitosan] inhibits the reaction [Cyclophosphamide results in decreased expression of BCL2 mRNA] (PMID 38211767)
- Chitosan promotes the reaction [Curcumin inhibits the reaction [fenpropathrin results in increased expression of CASP2 mRNA]] (PMID 38369055)
- Chitosan analog inhibits the reaction [Doxorubicin results in increased expression of CASP3 protein] (PMID 30928397)
- Chitosan inhibits the reaction [carbendazim results in increased expression of CASP3 protein] (PMID 35705592)
- Chitosan promotes the reaction [Curcumin inhibits the reaction [fenpropathrin results in increased expression of CASP3 mRNA]] (PMID 38369055)
- Chitosan promotes the reaction [Curcumin inhibits the reaction [fenpropathrin results in increased expression of CASP7 mRNA]] (PMID 38369055)
- Chitosan analog inhibits the reaction [Doxorubicin results in increased expression of CASP9 protein] (PMID 30928397)
- [Chitosan analog co-treated with Quercetin] inhibits the reaction [ochratoxin A results in decreased activity of CAT protein] (PMID 27923682)
- Chitosan analog inhibits the reaction [Doxorubicin results in decreased activity of CAT protein] (PMID 30928397)
- Chitosan analog inhibits the reaction [ochratoxin A results in decreased activity of CAT protein] (PMID 27923682)
- Chitosan inhibits the reaction [carbendazim results in decreased expression of CAT protein] (PMID 35705592)
- Chitosan inhibits the reaction [Carbon Tetrachloride results in decreased activity of CAT protein] (PMID 12679053)
- [Curcumin co-treated with Chitosan analog] inhibits the reaction [Arsenic results in decreased activity of CAT protein] (PMID 22704994)
- [Cromolyn Sodium co-treated with Chitosan] inhibits the reaction [Dimethylhydrazines results in increased expression of CTNNB1 protein] (PMID 28732690)
- [Rutin co-treated with Chitosan] inhibits the reaction [Cyclophosphamide results in decreased expression of CYP11A1 mRNA] (PMID 38211767)
- Chitosan inhibits the reaction [Dietary Fats results in increased expression of CYP7A1 mRNA] (PMID 28987369)
- Fish Oils promotes the reaction [Chitosan inhibits the reaction [Dietary Fats results in increased expression of CYP7A1 mRNA]] (PMID 28987369)
- Chitosan inhibits the reaction [Dietary Fats results in increased expression of FABP4 mRNA] (PMID 28987369)
- [Fish Oils co-treated with Chitosan] inhibits the reaction [Dietary Fats results in increased expression of FABP4 mRNA] (PMID 28987369)
- Chitosan inhibits the reaction [Dietary Fats results in increased expression of FASN mRNA] (PMID 28987369)
- [Fish Oils co-treated with Chitosan] inhibits the reaction [Dietary Fats results in increased expression of FASN mRNA] (PMID 28987369)
- Chitosan inhibits the reaction [carbendazim results in increased secretion of GOT1 protein] (PMID 35705592)
- Chitosan inhibits the reaction [carbendazim results in increased secretion of GPT protein] (PMID 35705592)
- [Chitosan analog co-treated with Quercetin] inhibits the reaction [ochratoxin A results in decreased expression of GPX1 mRNA] (PMID 27923682)
- [Chitosan analog co-treated with Quercetin] results in increased expression of GPX1 mRNA (PMID 27923682)
- Chitosan analog inhibits the reaction [ochratoxin A results in decreased expression of GPX1 mRNA] (PMID 27923682)
- Chitosan promotes the reaction [Curcumin inhibits the reaction [fenpropathrin results in decreased expression of GSDMD mRNA]] (PMID 38369055)
- [Cromolyn Sodium co-treated with Chitosan] inhibits the reaction [Dimethylhydrazines results in increased expression of GSK3B protein] (PMID 28732690)
- Chitosan analog inhibits the reaction [Doxorubicin results in decreased expression of GSR mRNA] (PMID 30928397)
- Chitosan inhibits the reaction [Dietary Fats results in increased expression of HMGCR mRNA] (PMID 28987369)
- [Fish Oils co-treated with Chitosan] inhibits the reaction [Dietary Fats results in increased expression of HMGCR mRNA] (PMID 28987369)
- Chitosan analog inhibits the reaction [Doxorubicin results in decreased expression of HMOX1 mRNA] (PMID 30928397)
- Chitosan inhibits the reaction [carbendazim results in decreased expression of HMOX1 mRNA] (PMID 35705592)
- Chitosan promotes the reaction [Curcumin inhibits the reaction [fenpropathrin results in increased expression of IL1B mRNA]] (PMID 38369055)
- Chitosan inhibits the reaction [carbendazim results in increased expression of KEAP1 mRNA] (PMID 35705592)
- [Cromolyn Sodium co-treated with Chitosan] inhibits the reaction [Dimethylhydrazines results in increased expression of MAPK3 protein] (PMID 28732690)
- Chitosan inhibits the reaction [Aminolevulinic Acid analog results in increased activity of MMP2 protein] (PMID 18806744)
- Chitosan analog inhibits the reaction [Doxorubicin affects the localization of NFE2L2 protein] (PMID 30928397)
- Chitosan inhibits the reaction [carbendazim results in decreased expression of NFE2L2 mRNA] (PMID 35705592)
- pyrazolanthrone inhibits the reaction [Chitosan analog inhibits the reaction [Doxorubicin affects the localization of NFE2L2 protein]] (PMID 30928397)
- [Rutin co-treated with Chitosan] inhibits the reaction [Cyclophosphamide results in decreased expression of NFE2L2 mRNA] (PMID 38211767)
- SB 203580 inhibits the reaction [Chitosan analog inhibits the reaction [Doxorubicin affects the localization of NFE2L2 protein]] (PMID 30928397)
- Chitosan promotes the reaction [Curcumin inhibits the reaction [fenpropathrin results in increased expression of NLRP3 mRNA]] (PMID 38369055)
- Chitosan inhibits the reaction [carbendazim results in increased expression of NOS2 protein] (PMID 35705592)
- Chitosan analog inhibits the reaction [Doxorubicin results in decreased expression of NQO1 mRNA] (PMID 30928397)
- [Chitosan co-treated with Fish Oils] inhibits the reaction [Dietary Fats results in increased expression of NR1H3 protein] (PMID 28987369)
- [Chitosan co-treated with Fish Oils] inhibits the reaction [Dietary Fats results in decreased expression of PPARA protein] (PMID 28987369)
- Chitosan promotes the reaction [Curcumin inhibits the reaction [fenpropathrin results in increased expression of RELA mRNA]] (PMID 38369055)
- [Cromolyn Sodium co-treated with Chitosan] inhibits the reaction [Dimethylhydrazines results in increased expression of RELA protein] (PMID 28732690)
- [Cromolyn Sodium co-treated with Chitosan] inhibits the reaction [Dimethylhydrazines results in increased expression of S100P protein] (PMID 28732690)
- [Chitosan analog co-treated with Quercetin] results in increased expression of SOD1 mRNA (PMID 27923682)
- Chitosan analog inhibits the reaction [Doxorubicin results in decreased expression of SOD1 mRNA] (PMID 30928397)
- Chitosan inhibits the reaction [Dietary Fats results in increased expression of SREBF1 mRNA] (PMID 28987369)
- [Fish Oils co-treated with Chitosan] inhibits the reaction [Dietary Fats results in increased expression of SREBF1 mRNA] (PMID 28987369)
- [Rutin co-treated with Chitosan] inhibits the reaction [Cyclophosphamide results in decreased expression of STAR mRNA] (PMID 38211767)
- [Curcumin co-treated with Chitosan analog] inhibits the reaction [Arsenic results in decreased expression of TH protein] (PMID 22704994)
- [Curcumin co-treated with Chitosan analog] inhibits the reaction [Arsenic results in decreased expression of TPH1 protein] (PMID 22704994)

Effects on cell and tissue processes:
- [Chitosan analog co-treated with Quercetin] inhibits the reaction [ochratoxin A results in increased apoptotic chromosome condensation], in Kidney Tubules, Epithelial Cells (PMID 27923682)
- [Chitosan analog co-treated with Quercetin] inhibits the reaction [ochratoxin A results in increased apoptotic DNA fragmentation], in Kidney (PMID 27923682)
- Chitosan analog inhibits the reaction [ochratoxin A results in increased apoptotic DNA fragmentation], in Kidney (PMID 27923682)
- Chitosan analog inhibits the reaction [Doxorubicin results in increased apoptotic process], in Myocytes, Cardiac, Cell Line (PMID 30928397)
- Chitosan analog inhibits the reaction [Doxorubicin results in decreased cell growth], in Myocytes, Cardiac, Cell Line (PMID 30928397)
- Chitosan inhibits the reaction [carbendazim results in decreased cell redox homeostasis], in Liver (PMID 35705592)
- Chitosan analog inhibits the reaction [Doxorubicin results in increased cholesterol biosynthetic process], in Serum (PMID 30928397)
- Chitosan inhibits the reaction [Dietary Fats results in increased cholesterol biosynthetic process], in Plasma (PMID 28987369)
- Chitosan inhibits the reaction [Dietary Fats results in increased cholesterol biosynthetic process], in Liver (PMID 28987369)
- Chitosan promotes the reaction [Fish Oils inhibits the reaction [Dietary Fats results in increased cholesterol biosynthetic process]], in Liver (PMID 28987369)
- [Fish Oils co-treated with Chitosan] inhibits the reaction [Dietary Fats results in increased cholesterol biosynthetic process], in Plasma (PMID 28987369)
- Chitosan analog inhibits the reaction [Doxorubicin results in increased creatine kinase activity], in Serum (PMID 30928397)
- Chitosan analog inhibits the reaction [ochratoxin A affects feeding behavior] (PMID 27923682)
- [Quercetin co-treated with Chitosan analog] inhibits the reaction [ochratoxin A affects feeding behavior] (PMID 27923682)
- Chitosan analog inhibits the reaction [Doxorubicin results in decreased glutathione biosynthetic process], in Heart (PMID 30928397)
- [Chitosan analog co-treated with Quercetin] inhibits the reaction [ochratoxin A results in decreased glutathione peroxidase activity], in Kidney (PMID 27923682)
- Chitosan analog inhibits the reaction [ochratoxin A results in decreased glutathione peroxidase activity], in Kidney (PMID 27923682)
- Chitosan analog results in increased glutathione peroxidase activity, in Kidney (PMID 27923682)
- [Quercetin co-treated with Chitosan analog] results in increased glutathione peroxidase activity, in Kidney (PMID 27923682)
- [Chitosan analog co-treated with Quercetin] inhibits the reaction [ochratoxin A results in increased glycogen biosynthetic process], in Kidney (PMID 27923682)
- Chitosan analog inhibits the reaction [ochratoxin A results in increased glycogen biosynthetic process], in Kidney (PMID 27923682)
- Chitosan analog inhibits the reaction [Doxorubicin affects heart contraction], in Heart (PMID 30928397)
- Chitosan analog inhibits the reaction [Doxorubicin results in increased lactate dehydrogenase activity], in Serum (PMID 30928397)
- Chitosan analog inhibits the reaction [Doxorubicin results in increased lipid catabolic process], in Heart (PMID 30928397)
- Chitosan analog results in decreased lipid catabolic process, in Kidney (PMID 27923682)
- Chitosan inhibits the reaction [carbendazim results in increased lipid catabolic process], in Liver (PMID 35705592)
- [Quercetin co-treated with Chitosan analog] results in decreased lipid catabolic process, in Kidney (PMID 27923682)
- Chitosan results in increased positive regulation of osteoblast proliferation, in Osteoblasts, Cell Line, Tumor (PMID 25246786)
- Chitosan promotes the reaction [Curcumin inhibits the reaction [fenpropathrin results in increased positive regulation of reactive oxygen species biosynthetic process]], in Lung (PMID 38369055)
- Chitosan analog inhibits the reaction [Doxorubicin results in increased reactive oxygen species biosynthetic process], in Myocytes, Cardiac, Cell Line, Mitochondria (PMID 30928397)
- Chitosan analog inhibits the reaction [Doxorubicin affects regulation of mitochondrial membrane potential], in Myocytes, Cardiac, Cell Line (PMID 30928397)
- Chitosan analog inhibits the reaction [Doxorubicin results in increased release of cytochrome c from mitochondria], in Myocytes, Cardiac, Cell Line (PMID 30928397)
- Chitosan analog inhibits the reaction [Doxorubicin results in decreased superoxide dismutase activity], in Heart (PMID 30928397)
- Chitosan analog inhibits the reaction [ochratoxin A results in decreased superoxide dismutase activity], in Kidney (PMID 27923682)
- Chitosan analog results in increased superoxide dismutase activity, in Kidney (PMID 27923682)
- [Chitosan co-treated with Fish Oils] promotes the reaction [Dietary Fats results in decreased triglyceride biosynthetic process], in Plasma (PMID 28987369)
- Chitosan inhibits the reaction [Dietary Fats results in decreased triglyceride biosynthetic process], in Liver (PMID 28987369)
- [Fish Oils co-treated with Chitosan] inhibits the reaction [Dietary Fats results in decreased triglyceride biosynthetic process], in Liver (PMID 28987369)
- [Chitosan analog co-treated with Quercetin] inhibits the reaction [ochratoxin A results in increased vacuole organization], in Kidney Tubules, Epithelial Cells (PMID 27923682)
